EC 1.17.3.1: pteridine oxidase

Reaction catalysed:
- 2-amino-4-hydroxypteridine + O2 = 2-amino-4,7-dihydroxypteridine + chemical entity
Comments:
- Does not act on hypoxanthine.
- Different from EC 1.17.3.2.
Class: Oxidoreductases (EC 1.-.-.-) > Acting on CH or CH2 groups (EC 1.17.-.-) > With oxygen as acceptor (EC 1.17.3.-)
Rhea reactions: 2-amino-4-hydroxypteridine + O2 = 2-amino-4,7-dihydroxypteridine + chemical entity (RHEA:12777)
